Dissolution of Fibrin Clot
Signed pathway graph from Reactome. Organism: Homo sapiens.

urokinase plasminogen activator (one-chain):uPAR is a complex of PLAUR, UniProt:P00749 PLAU subunit 21 431 21-431
urokinase plasminogen activator (one-chain):uPAR activates or gives rise to (+) urokinase plasminogen activator (two-chain):uPAR
PLG is released or formed from histidine-rich glycoprotein:plasminogen
fibrin multimer, crosslinked:tissue plasminogen activator (one-chain) is a complex of fibrin multimer, crosslinked:tissue plasminogen activator (one-chain):plasminogen, PLAT
fibrin multimer, crosslinked:tissue plasminogen activator (one-chain) activates or gives rise to (+) fibrin multimer, crosslinked:tissue plasminogen activator (two-chain)
fibrin multimer, crosslinked:tissue plasminogen activator (one-chain):plasminogen activator inhibitor 1 is a complex of fibrin multimer, crosslinked:tissue plasminogen activator (one-chain), SERPINE1
fibrin multimer, crosslinked:tissue plasminogen activator (one-chain):plasminogen is a complex of fibrin multimer, crosslinked:tissue plasminogen activator (one-chain), PLG
histidine-rich glycoprotein:plasminogen is a complex of Zn2+, HRG, PLG
plasmin is a complex of fibrin multimer, crosslinked:tissue plasminogen activator (one-chain):plasminogen, histidine-rich glycoprotein:plasminogen, fibrin multimer, crosslinked:tissue plasminogen activator (two-chain):plasminogen
plasmin activates or gives rise to (+) urokinase plasminogen activator (two-chain):uPAR; fibrin multimer, crosslinked:tissue plasminogen activator (two-chain)
alpha-2-antiplasmin:plasmin is a complex of plasmin, SERPINF2
PAI-2:urokinase plasminogen activator (two-chain):uPAR is a complex of SERPINB2, urokinase plasminogen activator (two-chain):uPAR
PAI-1:urokinase plasminogen activator (two-chain):uPAR is a complex of SERPINE1, urokinase plasminogen activator (two-chain):uPAR
HRG is released or formed from urokinase plasminogen activator (one-chain):uPAR, urokinase plasminogen activator (two-chain):uPAR, histidine-rich glycoprotein:plasminogen
fibrin multimer, crosslinked:tissue plasminogen activator (two-chain) is a complex of fibrin multimer, crosslinked:tissue plasminogen activator (two-chain):plasminogen
fibrin multimer, crosslinked:tissue plasminogen activator (two-chain):plasminogen activator inhibitor 1 is a complex of fibrin multimer, crosslinked:tissue plasminogen activator (two-chain), SERPINE1
fibrin multimer, crosslinked:tissue plasminogen activator (two-chain):plasminogen is a complex of fibrin multimer, crosslinked:tissue plasminogen activator (two-chain), PLG

Genes (8): HRG, PLAT, PLAU, PLAUR, PLG, SERPINB2, SERPINE1, SERPINF2